Pathway: 1-deoxy-D-xylulose 5-phosphate biosynthesis
Organism: Bacteroides fragilis (strain YCH46)

Class: Metabolic intermediate biosynthesis

Sub-pathway: 1-deoxy-D-xylulose 5-phosphate from D-glyceraldehyde 3-phosphate and pyruvate
Step 1 of 1: 1-deoxy-D-xylulose-5-phosphate synthase, gene dxs (BF0873), UniProt Q64Y02, EC 2.2.1.7
  D-glyceraldehyde 3-phosphate + pyruvate + H(+) = 1-deoxy-D-xylulose 5-phosphate + CO2 [RHEA:12605]
  Cofactors: Mg(2+), thiamine diphosphate
  Function: Catalyzes the acyloin condensation reaction between C atoms 2 and 3 of pyruvate and glyceraldehyde 3-phosphate to yield 1-deoxy-D-xylulose-5-phosphate (DXP).
  Evidence for the pathway: by sequence model
